Regulon: cg1211 regulon
Species: Corynebacterium glutamicum ATCC 13032
Database: CoryneRegNet 7

Repressed targets (2):
- cg1211: site tattgcatcatgcaaca and tattgcatcatgcaatt, predicted
- cg1212: site aattgcatgatgcaata and tgttgcatgatgcaata, predicted
